Pathway figure: Melatonin signalling in Schwann cells during neuroregeneration
Paper: Melatonin signalling in Schwann cells during neuroregeneration. Andrii Klymenko, et al. Front Cell Dev Biol. 2022;10:999322. PMC9589221, F6
Possible Homo sapiens genes, matched automatically to the figure's text: PDK1, SHH, GLI1, BDNF, GDNF
Possible Mus musculus genes, matched automatically to the figure's text: Pdk1, ac, gs, Gs, Mt1, ras, Shh, Gli1, Bdnf, Gdnf

Caption: Melatonin signalling in Schwann cells. MT1 is the dominant receptor mediating melatonin signalling in Schwann cells via three coupled G–proteins—Gi, Gs, and Gq, and also the Ras/Raf/MEK/ERK cascade. Activation of Gs leads to a conversion of adenosine triphosphate (ATP) to cyclic adenosine monophosphate (cAMP) by the adenylyl cyclase (AC). In turn, cAMP activates protein kinase A (PKA) to phosphorylate mitogen activated protein kinase (MEK) and Raf. MEK activation via Gs occurs through sequential phosphorylation of multiple kinases—beginning with cAMP, followed by PKA, phosphatidylinositol–3–kinase (PI3K), phosphoinositide–dependent kinase 1 (PDK1), PKC, and MEK. Activation of Gs inhibits the adenylyl cyclase and the corresponding downstream signalling. Gq, which is coupled to the MT1 receptor, activates phospholipase c (PLC) and hydrolyses membrane–located phosphatidylinositol–4,5–biphosphate (PIP2) to diacylglycerol (DAG) and inositol–1,4,5–triphosphate (IP3). IP3 activates a calcium channel in the endoplasmic reticulum and induces calcium release into the cytosol. DAG and calcium ions synergistically activate protein kinase C (PKC), which can regulate also MEK. In summary, MEK seems to be the central hub of the melatonin–mediated signalling, where all regulatory pathways converge. However, the upstream kinase of the MAPK cascade Ras becomes also activated by the MT1 receptor (the mechanism is not fully clear). Melatonin upregulates SOX2 (Schwann cell de–differentiation), SHH and Gli1 (signalling components of the Sonic hedgehog pathway mediating Schwann cell migration), as well as BDNF and GDNF (brain and glial derived neurotrophic factors supporting the axo–glial interaction). Melatonin elevates the expression of parkin, which mediates mitophagy in Schwann cells, thus reducing the amount of reactive species as well as oxidative stress. Collagen and chondroitin sulfate proteoglycans, which are components of the extracellular matrix, are being downregulated, while the focal adhesion kinase (FAK) that regulates the interplay between a Schwann cell and its basal lamina is upregulated.
